A drug group

Class:
- Antibacterial
- DG01710  beta-Lactam antibiotic
- DG01713  Penicillin skeleton group
- DG01480  Penicillin
- DG01479  beta-Lactamase inhibitor

Name of this drug group: Tazobactam
KEGG drug group DG00546

Members:
- D00660  Tazobactam (JP19/USP/INN)
- D03707  Tazobactam sodium (JAN/USAN)

Comment:
- ATC code: J01CG02
